Ligand: [125I]NPFF
Type: peptide

Targets:
NPFF1 receptor [NPFFR1] (agonist, full agonist; human; PMID 17011599)
NPFF2 receptor [NPFFR2] (agonist, full agonist; human; PMID 17011599)